WNT7A
Organism: Homo sapiens
Identifier: O00755
Protein name: Protein Wnt-7a

Regulation collected from pathway and interaction resources:
- DKK1 (Dickkopf-related protein 1) inhibits WNT7A [ACSN, CellChatDB-cofactors; PMID 11448771, 17804805, 22807036]
- WIF1 (Wnt inhibitory factor 1) inhibits WNT7A [CellChatDB-cofactors, CellPhoneDB, HINT, IntAct, Lit-BM-17, NetPath, Wang; PMID 22986341, 26342861, 19755491]
- FN1+SDC4 complex activates WNT7A [SIGNOR; PMID 23290138]
- NOTUM (Palmitoleoyl-protein carboxylesterase NOTUM) inhibits WNT7A [CellChatDB-cofactors, DIP, HINT; PMID 25731175]
- SFRP4 (Secreted frizzled-related protein 4) inhibits WNT7A [CellChatDB-cofactors, CellPhoneDB, NetPath, Wang; PMID 18567805]
- Signalling regulators without a cited paper, each inhibits WNT7A: CER1, SFRP1, SFRP2, SFRP5 [CellChatDB-cofactors, CellPhoneDB, Wang]; DKK2, DKK4, DRAXIN, IGFBP4, SERPINF1, SOST, SOSTDC1 [CellChatDB-cofactors]; FRZB [CellChatDB-cofactors, CellPhoneDB]
- Signalling regulators without a cited paper, each activates WNT7A: GLI1, GLI2, GLI3 [Wang]; PORCN [CellChatDB-cofactors, Wang]; RSPO1, RSPO2, RSPO3, RSPO4 [CellChatDB-cofactors]
- Transcription factors without a cited paper, each regulates transcription of WNT7A: ESR1 [PAZAR, RegNetwork, TRED, DoRothEA confidence A]
- hsa-miR-195-5p targets the mRNA of WNT7A [miRTarBase; PMID 24520312]
- hsa-miR-497 targets the mRNA of WNT7A [miRTarBase; PMID 24520312]
- Small molecules without a cited paper, each acts on WNT7A: 448537 [CancerDrugsDB]
- Binding partners, no direction known: DAAM1 [Cui2007, Wang]; DVL2 [Cui2007, Wang]; RTKN [Cui2007, Wang]; STRN4 [HPRD, SPIKE; PMID 16169070]

Intercellular roles and location: ecm, extracellular, intracellular, ligand, secreted, transmembrane
SIGNOR pathways: WNT Signaling
NetPath pathways: Wnt
SignaLink pathways: WNT